Pathway figure: Working model of GPR120 modulation of mammary gland function
Paper: Omega-3 Fatty Acids Regulate Mammary Gland Lipogenesis and Development via Gαs-Mediated cAMP–EPAC Signaling Pathway. Baofeng Li, et al. Research (Wash D C). 2025 Jul 08;8(NA). PMC12237497, F10
Automatic matches of the figure's words to Homo sapiens gene names (unchecked): MICE, TLR4, TRAF6, CD36, CXCR4, FASN, ACACA, CXCL14, CTCF

Caption: Working model of GPR120 modulation of mammary gland function. GPR120 enhances mammary gland function by modulating inflammation, lipogenesis, and development. GPR120 expression in the mammary gland rises substantially during lactation, suggesting a key role in supporting milk production. GPR120 signals through the Gαs–cAMP–EPAC pathway to enhance mammary lipogenesis and mammary gland development. Gene expression studies indicate that the EPAC–CTCF–PPARγ/CEBPα branch primarily regulates mammary lipogenesis, while the EPAC–CXCL14/CXCR4 autocrine loop drives mammary gland development. Overall, GPR120 activation, especially by n-3 PUFAs, improves mammary function by mitigating inflammation and directly controlling mammary lipogenesis and mammary gland development, highlighting a promising clinical target to enhance lactation
